MSB3 (SGD:S000005237)
Organism: Saccharomyces cerevisiae S288C
Type: Gene Ontology causal activity model

Annotated activities:
- MSB3 has GTPase activator activity [mutant phenotype: PMID 22593206]
- MSB3 acts in endocytosis [mutant phenotype: PMID 22593206]
- MSB3 acts in regulation of protein localization [physical interaction: PMID 22593206]
- MSB3 acts in formin-nucleated actin cable assembly [physical interaction: PMID 16166638]
- MSB3 acts in exocytosis [genetic interaction: PMID 12913108]
Other statements:
- MSB3 (located in cell periphery) [high throughput direct assay: PMID 26928762]
- MSB3 (located in cellular bud neck) [high throughput direct assay: PMID 22842922]
- MSB3 (located in cellular bud tip) [direct assay: PMID 10679030]
- MSB3 (located in cytoplasm) [high throughput direct assay: PMID 22842922]
- MSB3 (located in cytosol) [direct assay: PMID 22593206]
- MSB3 (located in fungal-type vacuole membrane) [direct assay: PMID 22593206]
- MSB3 (located in incipient cellular bud site) [direct assay: PMID 10679030]
- MSB3 (located in late endosome) [direct assay: PMID 22593206]
- MSB3 (located in plasma membrane) [direct assay: PMID 22593206]
- MSB3 (part of polarisome) [direct assay: PMID 16166638]